Organism: Homo sapiens
Type: enzyme
EC: 3.4.21.73
Location: Secreted
General function: Involved in serine-type endopeptidase activity
Specific function: Specifically cleave the zymogen plasminogen to form the active enzyme plasmin
Domains: Trypsin (PF00089), Kringle (PF00051)

Associated metabolites:
Amiloride (PMID 11544332, 11562773, 12183060, 12897821, 15866288, 11752352)

Gene Ontology:
Function: catalytic activity; hydrolase activity; peptidase activity; peptidase activity, acting on l-amino acid peptides; endopeptidase activity; serine-type endopeptidase activity
Process: metabolic process; macromolecule metabolic process; protein metabolic process; proteolysis

References:
PMID 14702039, PMID 15489334, PMID 15164054, PMID 18987736, PMID 11384978, PMID 9194591, PMID 3888571, PMID 2415429, PMID 2987867, PMID 8652631, PMID 2023947, PMID 6589620, PMID 6754569, PMID 6749491, PMID 6754572, PMID 9151681, PMID 10636902, PMID 15988036, PMID 2536903, PMID 1327118, PMID 8107091, PMID 8591045, PMID 10805774, PMID 16456079, PMID 9065988

Protein: Urokinase-type plasminogen activator (gene PLAU, UniProt P00749, HMDBP02055, locus 10q24); also called U-plasminogen activator, Urokinase-type plasminogen activator chain B, Urokinase-type plasminogen activator long chain A, Urokinase-type plasminogen activator short chain A, uPA